VV21354 regulon
Vibrio splendidus LGP32, RegPrecise 3

Biological process: Metabolite transport
Regulator family: GntR/MocR
Regulator locus tag: VS_1723
Regulog: VV21354 - Vibrionales
Regulator type: Transcription factor
Size: 1 genes in 1 operons
Method: comparative genomics reconstruction; positions are relative to the first gene's start codon

Regulated operons:
- PF00892. Site: AACTGTACTGG-(19)-ATCTGTACTGG at 24 (score 9.4). Genes: PF00892 (VS_1722): Permease of the drug/metabolite transporter (DMT) superfamily.
